Reaction: NAD(P) + 2-(acetamidomethylene)succinate = 3-hydroxy-2-methylpyridine-5-carboxylate + NAD(P)H + O2
Not balanced or not checked.
Compounds:
- NAD(P) (MNXM137; metacycM:NAD-P-OR-NOP), C21H25N7O14P2*, charge -1, SMILES [*]O[C@@H]1[C@H](O)[C@@H](COP(=O)([O-])OP(=O)([O-])OC[C@H]2O[C@@H]([N+]3=CC=CC(C(N)=O)=C3)[C@H](O)[C@@H]2O)O[C@H]1N1C=NC2=C(N)N=CN=C21
- 2-(acetamidomethylene)succinate (MNXM1520; chebi:57698), C7H7NO5, charge -2, SMILES CC(=O)N/C=C(/CC(=O)[O-])C(=O)[O-]
- 3-hydroxy-2-methylpyridine-5-carboxylate (MNXM1533; chebi:57528), C7H6NO3, charge -1, SMILES CC1=C(O)C=C(C(=O)[O-])C=N1
- NAD(P)H (MNXM162231; metacycM:NADH-P-OR-NOP), C21H26N7O14P2*, charge -2, SMILES [*]O[C@@H]1[C@H](O)[C@@H](COP(=O)([O-])OP(=O)([O-])OC[C@H]2O[C@@H](N3C=CCC(C(N)=O)=C3)[C@H](O)[C@@H]2O)O[C@H]1N1C=NC2=C1N=CN=C2N
- O2 (MNXM735438; chebi:15379), O2, charge 0, SMILES O=O

The same reaction in each source database:
- ModelSEED: O2 + 3-Hydroxy-2-methylpyridine-5-carboxylate + NADH-P-OR-NOP = 2-(Acetamidomethylene)succinate + NAD-P-OR-NOP

Names: 3-hydroxy-2-methylpyridine-5-carboxylate,NAD(P)H:oxygen oxidoreductase (decyclizing); 1.14.12.4-RXN.c; 2-methyl-3-hydroxypyridine 5-carboxylic acid dioxygenase; 3-hydroxy-2-methylpyridinecarboxylate dioxygenase; 3-hydroxy-3-methylpyridinecarboxylate dioxygenase [incorrect]; methylhydroxypyridine carboxylate dioxygenase; methylhydroxypyridinecarboxylate oxidase
EC numbers: 1.14.12.4 (Transferred entry: 1.14.13.242)
Source identifiers: ModelSEED rxn17067
MetaNetX MNXR173920
